putrescine biosynthesis III

Source: MetaCyc pathway diagram

Identifier: PWY-46

Processes:
1. L-ornithine + H+ => putrescine + CO2
   catalysed by: ornithine decarboxylase; SpeF (needs or is activated by GDP, PLP, pppGpp, ppGpp, GTP); SpeC (inhibited by difluoromethylornithine); SpeC (needs or is activated by GTP, PLP) (inhibited by ppGpp, putrescine, L-threonine 3-O-phosphate, 3-phospho-L-serine, monofluoromethylputrescine, O-phospho-L-tyrosine, monofluoromethylornithine, spermidine, antizyme); Odc
